Organism: Homo sapiens

Steps, following the curated links (steps without a link are placed after those that make their inputs):

Reaction 1: AcK685 pY705,S727 STAT3 binds the MIR21 gene
STAT3 binds to the MIR21 gene as assessed by chromatin immunoprecipitation (ChIP). STAT3 binding represses expression of miR-21 (Zhang et al, 2011).
Inputs: AcK685- p-Y705,S727-STAT3 dimer + MIR21 gene
Outputs: MIR21 gene:AcK685-pY705,p-S727 STAT3 dimer
Compartment: nucleoplasm
Where:
  AcK685- p-Y705,S727-STAT3 dimer = complex of 2 AcK685- p-Y705,S727-STAT3
  AcK685- p-Y705,S727-STAT3: with O-phospho-L-serine at 727, O4'-phospho-L-tyrosine at 705, N6-acetyl-L-lysine at 685
  MIR21 gene:AcK685-pY705,p-S727 STAT3 dimer = complex of AcK685- p-Y705,S727-STAT3 dimer, MIR21 gene
References, PMID: 21715655
Follows, from another pathway: p-Y705,S727 STAT3 is acetylated
Next: step 2

Reaction 2: STAT3-dependent MIR-21 gene expression
Expression of MIR21 is repressed by STAT3 binding to its promoter. STAT2-dependent repression of miR-21 in turn leads to upregulation of DNMT1, a miR-21 target. Downstream of NPM1-ALK, DNMT1 contributes to repression of IL2RG gene expression by methylating the IL2RG promoter (Zhang et al, 2011).
Inputs: MIR21 gene [nucleoplasm]
Outputs: miR21 RISC [cytosol]
Inhibited by: MIR21 gene:AcK685-pY705,p-S727 STAT3 dimer [nucleoplasm] (active unit: AcK685- p-Y705,S727-STAT3 dimer)
Where:
  miR21 RISC = any of miR-21 non-endonucleolytic RISC, miR-21 Endonucleolytic RISC
  miR-21 non-endonucleolytic RISC = complex of TNRC6C, miR-21 non-endonucleolytic minimal RISC, MOV10
  miR-21 non-endonucleolytic minimal RISC = complex of Nonendonucleolytic Argonaute, miR-21-5p (MIR21)
  Nonendonucleolytic Argonaute = any of AGO1, AGO3, AGO4
  miR-21 Endonucleolytic RISC = complex of TNRC6C, MOV10, miR-21 Endonucleolytic minimal RISC
  miR-21 Endonucleolytic minimal RISC = complex of AGO2, miR-21-5p (MIR21)
References, PMID: 21715655
Next: step 3

Reaction 3: miR-21 RISC binds DNMT1 mRNA
Translation of DNMT1 mRNA is negatively regulated by miR-21 (Zhang et al, 2011). In the context of NPM1-ALK signaling in ALCL, DNMT1 represses IL2RG gene expression by methylating the IL2RG promoter. STAT3 contributes to IL2RG repression both by faciliating the recruitment of repressors SIN3A and DNMT1 to the promoter, and by directly repressing miR-21 expression (Zhang et al, 2011; Gambi et al, 2019; reviewed in Fuchs et al, 2019).
Inputs: DNMT1 mRNA + miR21 RISC
Outputs: miR-21 RISC:DNMT1 mRNA
Compartment: cytosol
Where:
  miR-21 RISC:DNMT1 mRNA = complex of DNMT1 mRNA, miR21 RISC
References, PMID: 21715655, 30692217, 31052302
Next: step 4

Reaction 4: Translation of DNMT1 mRNA is repressed by miR-21
miR-21 represses the translation of DNMT1 mRNA. In the context of NPM1-ALK signaling, DNMT1 contributes to the repression of IL2RG expression through promoter methylation; STAT3 contributes to this repression in two ways, by directly recruiting DNMT1 to the IL2RG promoter, and by downregulating MIR21 gene expression, allowing DNMT1 levels to increase (Zhang et al, 2011).
Inputs: DNMT1 mRNA [cytosol]
Outputs: DNMT1 [nucleoplasm]
Inhibited by: miR-21 RISC:DNMT1 mRNA [cytosol] (active unit: miR21 RISC)
References, PMID: 21715655

Reaction 5: STAT3, DNMT1 and HDAC1 bind PTPN6 gene
STAT3, HDAC1 and DNMT1 bind to the PTPN6 promoter as assessed by electrophoretic mobility shift assay (EMSA) and chromatin immunoprecipitation (ChIP). Binding is mediated by interaction of active STAT3 with its cognate sites in the PTPN6 promoter (Zhang et al, 2005).
Binding of the STAT3:HDAC1:DNMT1 complex contributes to PTPN6 gene silencing in cutaneous T-cell lymphomas and ALK+ T-cell lymphomase. DNMT1 methyltransferase activity contributes to silencing by methylating CpG islands in the PTPN6 promoter; the exact role of HDAC1 has not been elucidated (Zhang et al, 2005).
Inputs: p-Y705,S727-STAT3 dimer + PTPN6 gene + DNMT1 + HDAC1
Outputs: pY705, S727 STAT dimer:DNMT1:HDAC1:PTPN6 gene
Compartment: nucleoplasm
Where:
  p-Y705,S727-STAT3 dimer = complex of 2 p-Y705,S727-STAT3(1-770)
  p-Y705,S727-STAT3(1-770): with O-phospho-L-serine at 727, O4'-phospho-L-tyrosine at 705
  pY705, S727 STAT dimer:DNMT1:HDAC1:PTPN6 gene = complex of p-Y705,S727-STAT3 dimer, PTPN6 gene, DNMT1, HDAC1
References, PMID: 15870198
Follows, from another pathway: pY-STAT3 dimer translocates to the nucleus downstream of ALK mutants
Next: step 6

Reaction 6: DNMT1-dependent PTPN6 gene silencing
PTPN6, also known as SHP1, is a protein tyrosine phosphatase that is repressed in cutaneous T-cell lymphomas and ALK+ T-cell lymphomas in a manner that depends on STAT3, HDAC1 and DNMT1 (Zhang et al, 2005).
Inputs: PTPN6 gene [nucleoplasm]
Outputs: PTPN6 [cytosol]
Inhibited by: pY705, S727 STAT dimer:DNMT1:HDAC1:PTPN6 gene [nucleoplasm] (active unit: p-Y705,S727-STAT3(1-770), DNMT1, HDAC1)
References, PMID: 15870198

Reaction 7: STAT3-, DNMT1 and NPM1-ALK-dependent ZAP70 gene silencing
Expression of ZAP70 and other components of the TCR signaling pathway such as LAT, SLP76 and CD3 are downregulated by NPM1-ALK in a kinase dependent fashion. Repression of ZAP70 depends on STAT3 and DNMT1 and is coincident with increased methylation of 8 CpG islands in the intron 1- exon 2 boundary region (Ambrogio et al, 2009). Although STAT3 is known to induce hypermethylation of target genes by binding and recruiting DNMT1, in the case of ZAP70, neither direct binding of STAT3 to the ZAP70 promoter nor a direct interaction of STAT3 and DNMT1 has been demonstrated (Ambrogio et al, 2009; Zhang et al, 2005; Zhang et al, 2007).
Inputs: ZAP70 gene [nucleoplasm]
Outputs: ZAP70 [cytosol]
Inhibited by: DNMT1 [nucleoplasm] (active unit: DNMT1, p-Y705,S727-STAT3 dimer) | p-Y705,S727-STAT3 dimer [nucleoplasm] (active unit: p-Y705,S727-STAT3 dimer)
References, PMID: 15870198, 19887607, 17922009

Reaction 8: NPM1-ALK translocates to the nucleus
Unique so far among ALK fusion proteins, NPM1-ALK is partially nuclear in localization. Endogenous full length NPM is a nuclear-cytoplasmic shuttling protein that contains a nuclear localization signal; although this domain is not conserved in the NPM-ALK fusion, nuclear localization of NPM-ALK is believed to be facilitated by oligomerization with full-length NPM, which exists in dimeric and pentameric states (Kim et al, 2015; reviewed in Box et al ,2006; Okuwaki, 2007; Ducray et al, 2019). Partial nuclear localization of NPM-ALK allows it to perform roles in transcriptional and epigenetic regulation (reviewed in Ducray et al, 2019).
Inputs: NPM1(1-117)-p-7Y ALK(1058-1620) fusion dimer [cytosol]
Outputs: NPM1(1-117)-p-7Y ALK(1058-1620) fusion dimer [nucleoplasm]
Activators (+): NPM dimer [cytosol]
Where:
  NPM1(1-117)-p-7Y ALK(1058-1620) fusion dimer = complex of 2 NPM1(1-117)-p-7Y-ALK(1058-1620) fusion
  NPM1(1-117)-p-7Y-ALK(1058-1620) fusion: with Insertion of residues 1058 to 1620 at 118 from UniProt:Q9UM73 ALK, O4'-phospho-L-tyrosine at 1278, O4'-phospho-L-tyrosine at 1282, O4'-phospho-L-tyrosine at 1283, O4'-phospho-L-tyrosine at 1096, O4'-phospho-L-tyrosine at 1359, O4'-phospho-L-tyrosine at 1507, O4'-phospho-L-tyrosine at 1604
  NPM dimer = complex of 2 NPM1
References, PMID: 27553022, 31366041, 25818168, 18024471
Follows, from another pathway: Autophosphorylation of ALK fusions
Next: step 13, step 15

Reaction 9: NPM1-ALK-dependent JUNB gene transcription
NPM-ALK is known to drive expression of AP1 transcription factor family members, and AP1 targets are differentially expressed in ALK+ ALCLs compared to ALK- (Staber et al, 2007; Turner et al, 2007; Levantaki et al, 2007; Schleussner et al, 2018; reviewed in Ducray et al, 2019; Hallberg and Palmer, 2013; Garces de los Fayos Alonso et al, 2018). JUNB gene expression is driven downstream of NPM-ALK activity in anaplastic large cell lymphoma in a manner that is dependent on NPM-ALK kinase activity. NPM-ALK-mediated signaling stimulates transcriptional upregulation of JUNB through the MAP kinase signaling cascade and promotes accumulation of the JUNB protein through the PI3K/AKT signaling pathway. Consistent with this, treatment of NPM-ALK-expressing cells with either a MEK or a p70S6K inhibitor decreases JUNB levels and impairs cellular proliferation (Piva et al, 2006; Staber et al, 2007). Expression of AP1 components such as JUNB, JUN and FRA2 contribute to apoptosis and proliferation in ALCL cells (Mathas et al, 2002; Staber et al, 2007; Pearson et al, 2011).
Inputs: JUNB gene [nucleoplasm]
Outputs: JUNB mRNA [cytosol]
Activators (+): NPM1(1-117)-p-7Y ALK(1058-1620) fusion dimer [nucleoplasm] | p-T,Y MAPK monomers and dimers [nucleoplasm]
Where:
  p-T,Y MAPK monomers and dimers = any of p-T,Y MAPK dimers, p-T,Y MAPKs
  p-T,Y MAPK dimers = any of phospho-ERK-1 dimer, p-Y185,Y187 MAPK1 dimer
  phospho-ERK-1 dimer = complex of 2 p-T202,Y204-MAPK3
  p-T202,Y204-MAPK3: with O-phospho-L-threonine at 202, O4'-phospho-L-tyrosine at 204
  p-Y185,Y187 MAPK1 dimer = complex of 2 p-T185,Y187-MAPK1
  p-T185,Y187-MAPK1: with O-phospho-L-threonine at 185, O4'-phospho-L-tyrosine at 187
  p-T,Y MAPKs = any of p-T185,Y187-MAPK1, p-T202,Y204-MAPK3
References, PMID: 21326808, 31366041, 12145210, 29597249, 17416736, 17111047, 24060861, 29588546, 17690253, 17110082
Next: step 10

Reaction 10: NPM1-ALK-dependent JUNB translation
In addition to transcriptional control, NPM-ALK regulates the expression of JUNB at the protein level through the PI3K/AKT/mTOR signaling pathways. Treatment of cells with rapamycin, which prevents the phosphorylation of RPS6KB1 (also known as p70S6 kinase) and RPS6, blocks translational activation of 5'-TOP mRNAs including JUNB (Staber et al, 2007).
Inputs: JUNB mRNA [cytosol]
Outputs: JUNB [nucleoplasm]
Activators (+): p-5S-RPS6 [cytosol]
Where:
  p-5S-RPS6: with O-phospho-L-serine at 235, O-phospho-L-serine at 236, O-phospho-L-serine at 240, O-phospho-L-serine at 244, O-phospho-L-serine at 247
References, PMID: 17690253
Next: step 11

Reaction 11: JUNB dimer binds GZMB promoter
ALK+ anaplastic large cell lymphomas (ALCL) contain cytotoxic granules that express high levels of the serine protease Granzyme B (GZMB) and the pore-forming protein Perforin (PFR1) (Foss et al, 1996; d'Amore et al, 2007). Expression of GZMB is activated downstream of NPM1-ALK through the binding of AP-1 transcription factor JUNB to its cognate site in the promoter, as assessed by electrophoretic mobililty shift assay (Pearson et al, 2011). Consistent with this, mutation of the JUNB-B binding sites or knockdown of JUNB or NPM1-ALK abrogate expression of GZMB RNA or a GZMB reporter gene in ALCL cell lines (Pearson et al, 2011).
Inputs: GZMB Gene + 2 JUNB
Outputs: GZMB gene:JUNB dimer
Compartment: nucleoplasm
Where:
  GZMB gene:JUNB dimer = complex of GZMB Gene, 2 JUNB
References, PMID: 8916967, 21326808, 17535098
Next: step 12

Reaction 12: JUNB- and NPM1-ALK-mediated GZMB gene expression
Granzyme B (GZMB) is a member of a family of 5 cytotoxic GZMB protein that contribute to cell death in response to cancer and infection (reviewed in Arias et al, 2017; Tibbs and Cao, 2022). GZMB is expressed in NPM1-ALK cells in a manner that depends on JUNB binding to cognate sites in its promoter (Pearson et al, 2011).
Inputs: GZMB Gene [nucleoplasm]
Outputs: GZMB [cytolytic granule lumen]
Activators (+): GZMB gene:JUNB dimer [nucleoplasm] (active unit: JUNB)
References, PMID: 21326808, 35326588, 28718416

Reaction 13: NPM1-ALK fusion dimer binds SKP1:CUL1:RBX1:ZC3HC1
ZC3HC1, also known as NIPA (nuclear interacting partner of anaplastic lymphoma kinase), was identified as a protein partner of NPM-ALK fusion in two hybrid and co-imuunoprecipitation studies (Ouyang et al, 2003). ZC3HC1 is an F-box component of an SCF complex that targets nuclear CDKN1B (cyclin B1) for ubiquitination and degradation in interphase, regulating mitotic entry (Ouyang et al, 2003; Basserman et al, 2005; Illert et al, 2012). Binding to NPM-ALK depends on ALK kinase activity and is mediated through ZC3HC1 residues 306-402 (Ouyang et al, 2003). ZC3HC1 is predominantly a nuclear protein whose localization is governed by a nuclear localization signal (NLS). Although NPM is a nucleo-cytoplasmic protein, the fusion with ALK does not contain the endogenous NPM NLS, and the fusion is predominantly cytoplasmic. Nuclear localization of the fusion may be mediated by oligomerization with full-length NPM.
ZC3HC1 is phosphorylated downstream of NPM-ALK in a manner that depends on ERK2 (Ouyang et al, 2003; Basserman et al, 2005; Illert et al, 2012; Gegenbacher et al, 2019) Phosphorylation inactivates the SCF complex, allowing CDKN1B to accumulate and drive mitotic entry (Ouyang et al, 2003; Basserman et al, 2005; Illert et al, 2012).
Inputs: CUL1:RBX1:SKP1:ZC3HC1 + NPM1(1-117)-p-7Y ALK(1058-1620) fusion dimer
Outputs: NPM1-p-7Y ALK fusion dimer:CUL1:RBX1:SKP1:ZC3HC1
Compartment: nucleoplasm
Where:
  CUL1:RBX1:SKP1:ZC3HC1 = complex of Skp1, CUL1, ZC3HC1, RBX1
  NPM1-p-7Y ALK fusion dimer:CUL1:RBX1:SKP1:ZC3HC1 = complex of CUL1:RBX1:SKP1:ZC3HC1, NPM1(1-117)-p-7Y ALK(1058-1620) fusion dimer
References, PMID: 22955283, 12748172, 16009132, 31434245
Next: step 14

Reaction 14: MAPK1 phsophorylates ZC3HCF1 in a NPM-ALK-dependent manner
NPM-ALK-mediated activation of the MAP kinase signaling pathway leads to phosphorylation and activation of MAPK1 (ERK2) (Illert et al, 2012). Nuclear MAPK1 phosphorylates ZC3HC1 at a number of serine residues, with residues 354 and 359 playing an initiating role in subsequent phosphorylations (Illert et al, 2012; Gegenbacher et al, 2019). Phosphorylation of serine residues within ZC3HC1 inactivates the SCF complex, allowing CCNB1 to accumulate and drive entry into mitosis (Ouyang et al, 2003; Basserman et al, 2005; Illert et al, 2012; Gegenbacher et al, 2019).
NPM-ALK may also phosphorylate tyrosine residues in ZC3HC1, but the significance of these phosphorylations is not completely elucidated (Ouyang et a, 2003).
Inputs: NPM1-p-7Y ALK fusion dimer:CUL1:RBX1:SKP1:ZC3HC1 + ATP
Outputs: ADP + NPM1p-7Y ALK fusion dimer:CUL1:RBX1:SKP1:p-S354 ZC3HC1
Compartment: nucleoplasm
Enzyme or catalyst: p-Y185,Y187 MAPK1 dimer, protein serine/threonine kinase activity (EC 2.7.11.-)
Where:
  NPM1p-7Y ALK fusion dimer:CUL1:RBX1:SKP1:p-S354 ZC3HC1 = complex of NPM1(1-117)-p-7Y ALK(1058-1620) fusion dimer, CUL1:RBX1:SKP1:p-S354 ZC3HC1
  CUL1:RBX1:SKP1:p-S354 ZC3HC1 = complex of CUL1, Skp1, RBX1, p-S354 ZC3HC1
  p-S354 ZC3HC1: with O-phospho-L-serine at 354
References, PMID: 22955283, 12748172, 16009132, 31434245

Reaction 15: NPM1-ALK binds NPM1 and FOXM1
Nuclear NPM-ALK binds to endogenous full-length NPM and FOXM1 in ALK+ ALCL cells as assessed by co-immunoprecipitation (Haque et al, 2019). Endogenous NPM1 likely bridges the interaction between NPM-ALK and FOXM1, as the FOXM1-binding region of NPM1 is not conserved in the fusion protein and NPM1-ALK has been shown to form heterodimers with NPM1 (Box et al, 2016; Khan et al, 2015; Bhat et al, 2011). Formation of this complex is required for FOXM1-dependent expression of target genes such as CCNB1 (Cyclin B1), and consistent with this, both NPM-ALK and FOXM1 are detected in complex with a biotinylated FOXM1-consensus containing DNA target in ALCL lines and bind to the CCNB1 promoter as assessed by ChIP (Haque et al, 2019).
STAT3 likely contributes to the NPM1-ALK:FOXM1 signaling axis, as lentiviral knockdown of FOXM1 decreases phosphorylation of both STAT3 and NPM1-ALK, as well as decreasing expression of CCNB1. The significance of FOXM1-dependent phosphorylation of STAT3 and NPM1-ALK remains to be clarified (Haque et al, 2019).
Inputs: NPM1 + FOXM1 + NPM1(1-117)-p-7Y ALK(1058-1620) fusion dimer
Outputs: NPM1-ALK;NPM1:FOXM1
Compartment: nucleoplasm
Where:
  NPM1-ALK;NPM1:FOXM1 = complex of NPM1, FOXM1, NPM1(1-117)-p-7Y ALK(1058-1620) fusion dimer
References, PMID: 27553022, 21979956, 31390744
Next: step 16

Reaction 16: NPM1-ALK and FOXM1-dependent CCNB1 gene expression
Expression of CCNB1, a known FOXM1 transcriptional target, is upregulated in NPM1-ALK+ ALCL cells in a NPM1-ALK and FOXM1-dependent manner (Haque et al, 2019; Leung et al, 2001). FOXM1 binds to a consensus sequence in the CCNB1 promoter as assessed by chromatin immunoprecipitation (ChIP), and knockdown of FOXM1 abrogates CCNB1 expression in NPM1-ALK+ cells. Expression of CCNB1 and other FOXM1 targets contributes to cell growth and colony formation in NPM1-ALK cell lines (Haque et al, 2019).
Inputs: CCNB1 Gene
Outputs: CCNB1
Compartment: nucleoplasm
Activators (+): NPM1-ALK;NPM1:FOXM1 (active unit: FOXM1)
References, PMID: 11682060, 31390744

Reaction 17: NPM1-ALK-stimulated PRF1 gene expression
Performin 1 (PFR1) is a pore-forming protein that plays a role in granzyme (GZMB)-stimulated programmed cell death in response to infection or disease (reviewed in Arias et al, 2017; Tibbs and Cao, 2022). Expression of PFR1 is upregulated in ALCL cells in a manner that is dependent on NPM1-ALK (Pearson et al, 2011).
Inputs: PRF1 gene [nucleoplasm]
Outputs: PRF1 [cytolytic granule lumen]
Activators (+): NPM1(1-117)-p-7Y ALK(1058-1620) fusion dimer [nucleoplasm]
References, PMID: 21326808, 35326588, 28718416

Reaction 18: NPM1-ALK-dependent repression of pRB phosphorylation
Before NPM1-ALK-containing ALCL cells progress to unrestrained proliferative growth and transformation, they appear to be subject to an early phase of NPM1-ALK-induced senescence that depends on cell cycle arrest rather than cell death (Martinelli et al, 2011; McDuff et al, 2011). Independent studies have identified CDKN2A (p16INK4a) and/or TP53/RB1 as mediators of this pre-transformation arrest in NPM1-ALK cell lines and mouse models. Cells are characterized by low proliferation rates, low incorporation of BrDU, expression of senescence-associated beta galactosidase and accumulation of hypophosphorylated RB1 protein (the form that promotes cell cycle arrest) (Martinelli et al, 2011; McDuff et al, 2011). The Martinelli study identified CDKN2A/p16INK4a as a critical effector of NPM1-ALK mediated cell cycle arrest as the block on proliferation was abolished in a CDKN2A/p16INK4a negative background and tumor development in CDKN2A/p16INK4a- transgenic mice was accelerated. Consistent with this, CDKN2A/p16INK4a expression is upregulated in an NPM1-ALK-, STAT3- and JMJD3- (a H3K27 histone demethylase) dependent manner in MEFs expressing NPM1-ALK (Martinelli et al, 2011).
In contrast, although CDKN2A/p16INK4a was implicated in cell cycle arrest in the McDuff study, deletion of this locus was not sufficient to relieve the block on proliferation in NPM1-ALK cells. Instead, the cell cycle arrest was shown to depend on the TP53 and RB1 pathways - paradoxically in the absence of TP53 stabilization or CDKN1A/p21 induction (McDuff et al, 2011).
Inputs: RB1
Outputs: hyperphosphorylated RB1
Compartment: nucleoplasm
Inhibited by: NPM1(1-117)-p-7Y ALK(1058-1620) fusion dimer
Where:
  hyperphosphorylated RB1: with O-phospho-L-serine at 795, O-phospho-L-serine at 230, O-phospho-L-serine at 249, O-phospho-L-threonine at 252, O-phospho-L-serine at 608, O-phospho-L-serine at 612, O-phospho-L-serine at 780, O-phospho-L-serine at 788, O-phospho-L-serine at 807, O-phospho-L-serine at 811, O-phospho-L-threonine at 356, O-phospho-L-threonine at 373, O-phospho-L-threonine at 821, O-phospho-L-threonine at 826
References, PMID: 21518927, 21423761

Reaction 19: NPM1-ALK-dependent CEBPB gene expression
CEBPB is a transcription factor with roles in immune and inflammatory reponses that was identified as a target of NPM-ALK signaling downstream of STAT3 and MAPK1/3 (Piva et al, 2006; Quintanilla-Martinez et al, 2006; Anastasov et al, 2010). CEBPB expression is downregulated after treatment of cells with anti-NPM-ALK RNAi or shRNA. CEBPB expression downstream of NPM-ALK signaling promotes cellular survival, as its knockdown increases the proportion of cells undergoing apoptosis. In mouse models of NPM-ALK, CEBPB is required for entry into S phase and contributes to the transforming properties of the fusion protein. (Piva et al, 2006; Quintanilla-Martinez et al, 2006; Anastasov et al, 2010; reviewed in Hallberg and Palmer, 2013).
Inputs: CEBPB gene
Outputs: CEBPB
Compartment: nucleoplasm
Activators (+): NPM1(1-117)-p-7Y ALK(1058-1620) fusion dimer | p-Y705,S727-STAT3 dimer | p-T,Y MAPK monomers and dimers
References, PMID: 16709933, 17111047, 24060861, 20015877

Reaction 20: NPM1-ALK-dependent BCL2A1 gene expression
BCL2A1 was identified as a transcriptional target of the oncogenic NPM-ALK fusion protein through ALK knockdown and inhibition studies. BCL2A1 is a BCL2 family member that encodes an anti-apoptotic protein that, along with BAX2, is preferentially expressed by ALK signaling. shRNA-mediated knockdown of BCL2A1 promotes apoptosis, highlighting a critical role for BCL2A1 in mediating cellular survival (Piva et al, 2006; reviewed in Hallberg and Palmer, 2013).
Inputs: BCL2A1 gene [nucleoplasm]
Outputs: BCL2A1 [cytosol]
Activators (+): NPM1(1-117)-p-7Y ALK(1058-1620) fusion dimer [nucleoplasm]
References, PMID: 17111047, 24060861

Reaction 21: p-Y705,S727 STAT3 dimer binds NOTCH gene
Phosphorylated STAT3 binds to the promoter of the NOTCH gene downstream of NPM1-ALK signaling in ALCL as assessed by chromatin coimmunoprecipitation (ChIP). NPM1-ALK-dependent NOTCH expression contributes to cellular proliferation and abrogation of NOTCH signaling through treatment with either short hairpin RNAs or gamma secretase inhibitors leads to apoptosis (Larose et al, 2021).
Inputs: p-Y705,S727-STAT3 dimer + NOTCH1 gene
Outputs: p-Y705,S727 -STAT3 dimer: NOTCH gene
Compartment: nucleoplasm
Where:
  p-Y705,S727 -STAT3 dimer: NOTCH gene = complex of p-Y705,S727-STAT3 dimer, NOTCH1 gene
References, PMID: 32327503
Follows, from another pathway: pY-STAT3 dimer translocates to the nucleus downstream of ALK mutants
Next: step 22

Reaction 22: NPM1-ALK- and p-STAT3-dependent NOTCH gene expression
NOTCH gene expression is upregulated downstream of NPM1-ALK in a manner that depends on the binding of phosphorylated STAT3 to its promoter (Larose et al, 2021). NOTCH expression contributes to cellular proliferation in NPM1-ALK cells, and reduction in NOTCH1 activity through either inhibition with gamma secretase or knockdown with short hairpin RNAs promotes apoptosis (Larose et al, 2021).
Inputs: NOTCH1 gene [nucleoplasm]
Outputs: NOTCH1 mRNA [cytosol]
Activators (+): p-Y705,S727 -STAT3 dimer: NOTCH gene [nucleoplasm] (active unit: p-Y705,S727-STAT3 dimer)
References, PMID: 32327503

Reaction 23: pY-STAT3 binds the IRF4 promoter downstream of NPM1-ALK
STAT3 binds to cognate binding sites in the promoter of IRF4 downstream of NPM-ALK as assessed by ChIP (Bandini et al, 2018). This finding is consistent with earlier studies demonstrating induction of IRF4 by STAT3 downstream of NPM-ALK (Marzec et al, 2013; Piva et al, 2010; Kasprzycka et al, 2006; Durant et al, 2010).
Inputs: p-Y705,S727-STAT3 dimer + IRF4 gene
Outputs: pY705, S727-STAT3 dimer:IRF4 gene
Compartment: nucleoplasm
Where:
  pY705, S727-STAT3 dimer:IRF4 gene = complex of p-Y705,S727-STAT3 dimer, IRF4 gene
References, PMID: 20493732, 29346274, 24218456, 20159827, 16766651
Follows, from another pathway: pY-STAT3 dimer translocates to the nucleus downstream of ALK mutants
Next: step 24

Reaction 24: NPM1-ALK- and p-STAT3-dependent IRF4 gene expression
STAT3 binds to the IRF4 promoter downstream of NPM-ALK to promote IRF4 gene expression (Bandini et al, 2018; Marzec et al, 2013; Piva et al, 2010; Kasprzycka et al, 2006; Durant et al, 2010). IRF4 is a member of the interferon regulatory factor family of transcription factors that is expressed in immune cells response to activation of T-cell or B-cell receptors, IL-4 and CD40 signaling (reviewed in Wong et al, 2022). IRF4 expression downstream of NPM-ALK signaling is required for proliferation and survival, possibly through induction of MYC gene expression (Bandini et al, 2018; Weilemann et al, 2015).
Inputs: IRF4 gene [nucleoplasm]
Outputs: IRF4 [cytosol]
Activators (+): pY705, S727-STAT3 dimer:IRF4 gene [nucleoplasm] (active unit: p-Y705,S727-STAT3 dimer)
References, PMID: 20493732, 29346274, 24218456, 20159827, 16766651, 36077849, 25359993

Reaction 25: p-Y705, S727 STAT3 dimer binds ICOS promoter
STAT3 binds to a region of the ICOS promoter downstream of NPM-ALK as assessed by electrophoretic mobility shift assay and chromatin immunoprecipitation. Although the phosphorylation status of STAT3 was not directly examined in the context of the ICOS promoter, STAT3 is a known NPM-ALK target and the stimulation of ICOS expression is dependent on NPM-ALK kinase activity (Zhang et al, 2011; reviewed in Chiarle et al, 2008; Ducray et al, 2019). STAT3 also contributes to ICOS expression through the downregulation of miR-219, a negative regulator of ICOS (Zhang et al, 2011).
Inputs: p-Y705,S727-STAT3 dimer + ICOS gene
Outputs: ICOS gene:p-STAT3
Compartment: nucleoplasm
Where:
  ICOS gene:p-STAT3 = complex of p-Y705,S727-STAT3 dimer, ICOS gene
References, PMID: 31366041, 18097461, 21765024
Follows, from another pathway: pY-STAT3 dimer translocates to the nucleus downstream of ALK mutants
Next: step 26

Reaction 26: NPM1-ALK- and STAT3-dependent ICOS gene expression
ICOS is a member of the CD28 co-stimulatory receptor superfamily that is involved in T-cell responses to a foreign antigen, including proliferation, secretion of lymphokines and regulation of molecules that mediate cell-cell interaction. ICOS is present at the plasma member as a homodimer, where it interacts with its ligand ICOSLG (Hutloff et al, 1999; Beier et al, 2000; reviewed in Solinas et al, 2019). ICOS gene expression is regulated downstream of activated NPM-ALK in a manner that depends on the fusion protein kinase activity and STAT3 (Zhang et al, 2011).
Inputs: ICOS gene [nucleoplasm]
Outputs: ICOS dimer [plasma membrane]
Activators (+): ICOS gene:p-STAT3 [nucleoplasm] (active unit: p-Y705,S727-STAT3 dimer)
Where:
  ICOS dimer = complex of 2 ICOS
References, PMID: 32516116, 9930702, 11169414, 21765024

Reaction 27: AcK685-pY705,S727 STAT3 dimer binds DNMT1 promoter
STAT3 binds to the promoter of DNMT1 to stimulate gene expression as assessed by chromatin immunoprecipitation (ChIP) and electrophoretic mobility shift assay (EMSA) (Zhang et al, 2006; Ambrogio et al, 2009). In the context of NPM1-ALK signaling in anaplastic large cell leukemia (ALCL), STAT3 signaling also regulates DNMT1 activity by downregulating expression of miR-21, a microRNA that represses translation on DNMT1 mRNA (Zhang et al, 2011).
Inputs: AcK685- p-Y705,S727-STAT3 dimer + DNMT1 gene
Outputs: AcK685-p-Y705, S727-STAT3 dimer:DNMT1 gene
Compartment: nucleoplasm
Where:
  AcK685-p-Y705, S727-STAT3 dimer:DNMT1 gene = complex of AcK685- p-Y705,S727-STAT3 dimer, DNMT1 gene
References, PMID: 21715655, 16861352, 19887607
Follows, from another pathway: p-Y705,S727 STAT3 is acetylated
Next: step 28

Reaction 28: STAT3-dependent DNMT1 gene expression
STAT3 contributes to DNMT1 expression in NPM1-ALK cells both through direct activation at the transcriptional level and by downregulating expression of miR-21, a negative regulator of DNMT1 mRNA translation (Zhang et al, 2006; Zhang et al, 2011; Ambrogio et al, 2009).
Inputs: DNMT1 gene [nucleoplasm]
Outputs: DNMT1 mRNA [cytosol]
Activators (+): AcK685-p-Y705, S727-STAT3 dimer:DNMT1 gene [nucleoplasm] (active unit: AcK685- p-Y705,S727-STAT3 dimer)
References, PMID: 21715655, 16861352, 19887607
Follows, from another pathway: ALK fusions phosphorylate PLCG1

Reaction 29: MECP2 binds the STAT5A gene
Expression of STAT5A is abrogated in cells expressing NPM1-ALK fusions by high levels of promoter methylation. Hypermethylation of the STAT5A enhancer provides binding sites for the methyl binding protein MeCP2 as assessed by chromatin immunoprecipitation, and precludes binding of the normal transcriptional activator Sp1. As a consequence of these events, STAT5A expression is repressed in NPM1-ALK + T-cell lymphomas. siRNA-mediated depletion of the NPM1-ALK effector STAT3 restores STAT5A expression in these cells, highlighting the role for STAT3 in NPM-ALK-mediated oncogenesis (Zhang et al, 2007; Zhang et al, 2002).
Inputs: MECP2 + STAT5A gene
Outputs: MECP2:STAT5A gene
Compartment: nucleoplasm
Activators (+): p-Y705,S727-STAT3 dimer
Where:
  MECP2 = any of MECP2A, MECP2B
  MECP2:STAT5A gene = complex of MECP2, STAT5A gene
References, PMID: 11751994, 17922009
Follows, from another pathway: pY-STAT3 dimer translocates to the nucleus downstream of ALK mutants
Next: step 30

Reaction 30: ALK-, STAT3- and MECP2-dependent STAT5A gene repression
STAT5A expression is repressed in NPM-ALK T-cell lymphomas in a manner that depends on STAT3 and MeCP2. STAT3 activation downstream of NPM-ALK stimulates STAT5A promoter hypermethylation, providing binding sites for MeCP2 and resulting in the repression of STAT5 expression (Zhang et al, 2007; Zhang et al, 2002). In turn, STAT5 has been shown to have binding sites at two places in the NPM-ALK fusion gene: an enhancer element located upstream of the endogenous NPM gene, and in intron 14 of the ALK gene. STAT5A has been shown to bind to these elements by electrophoretic mobility shift assay (EMSA) and by co-immunoprecipitation (Zhang et al, 2007).
Inputs: STAT5A gene
Outputs: STAT5A
Compartment: nucleoplasm
Inhibited by: MECP2:STAT5A gene (active unit: MECP2)
References, PMID: 11751994, 17922009

Reaction 31: Crizotinib-driven IL10RA gene expression in NPM1-ALK
Expression of IL10RA is upregulated in NPM1-ALK cells treated with crizotinib, contributing to an inhibition bypass mechanism. Upregulation of IL10RA stimulates STAT3 phosphorylation independent of NPM1-ALK and results in upregulation of STAT3-dependent targets such as MYC, IRF4 and CD30. In addition, phosphorylated STAT3 binds to the promoters of the IL10RA, IL10RB and IL10 genes in response to crizotinib treatment of NPM1-ALK cells, in this way setting up a positive feedback loop (Prokoph et al, 2020).
Inputs: IL10RA gene [nucleoplasm]
Outputs: IL10RA [plasma membrane]
Activators (+): crizotinib:NPM1-ALK fusion dimer [cytosol]
Where:
  crizotinib:NPM1-ALK fusion dimer = complex of NPM1(1-117)-ALK(1058-1620) fusion dimer, PF2341066
  NPM1(1-117)-ALK(1058-1620) fusion dimer = complex of 2 NPM1(1-117)-ALK(1058-1620) fusion
  NPM1(1-117)-ALK(1058-1620) fusion: with Insertion of residues 1058 to 1620 at 118 from UniProt:Q9UM73 ALK
  PF2341066 = crizotinib [Guide to Pharmacology:4903]
References, PMID: 32573700
Follows, from another pathway: ALK mutants bind type I TKIs

Reaction 32: NPM1-ALK- and STAT3-dependent TWIST gene expression
TWIST is aberrantly upregulated downstream of NPM-ALK in a manner that depends on phosphorylated STAT3; this expression is specific to cancer cell lines as it is not observed in corresponding WT cells (Zhang et al, 2012; Inoue et al, 2017). NPM-ALK may induce TWIST expression through phosphorylated AKT and NF-KB (Inoue et al, 2017). TWIST expression contributes to the invasiveness of NPM-ALK+ ALCL SUP-M2 and SU-DHL-1 cell lines (Zhang et al, 2012).
Inputs: TWIST1 gene
Outputs: TWIST1
Compartment: nucleoplasm
Activators (+): p-Y705,S727-STAT3 dimer
References, PMID: 28193280, 22155737
Follows, from another pathway: pY-STAT3 dimer translocates to the nucleus downstream of ALK mutants

Members (35): AGO1, AGO2, AGO3, AGO4, BCL2A1, CCNB1, CEBPB, CUL1, DNMT1, FOXM1, GZMB, HDAC1, ICOS, IL10RA, IRF4, JUNB, MAPK1, MAPK3, MECP2, MIR21, MOV10, NOTCH1, NPM1, PRF1, PTPN6, RB1, RBX1, RPS6, SKP1, STAT3, STAT5A, TNRC6C, TWIST1, ZAP70, ZC3HC1

These steps make up the pathway: Nuclear events stimulated by ALK signaling in cancer
Reactome R-HSA-9725371

Part of: Signaling by ALK fusions and activated point mutants

Signaling through oncogenic forms of ALK activate nuclear events that drive cellular survival, escape from apoptosis and transformation (reviewed in Della Corte et al, 2018; Roskoski, 2013; Chiarle et al, 2008). Changes to gene expression are effected both by epigenetic mechanisms and by inducing expression of key transcription factors and cell cycle regulators, among other critical targets. Many of these gene expression events are dependent on activation of STAT3 and to a lesser extent, MAP kinase signaling downstream of ALK (reviewed in Hallberg and Palmer, 2013; Hallberg and Palmer, 2016; Ducray et al, 2019). Unique among fusion proteins identified to date, the well-studied NPM-ALK fusion appears to be partially localized to the nucleus by virtue of oligomerization with endogenous full-length NPM.
References, PMID: 31366041, 29455642, 24060861, 18097461, 23201355, 27573755